Pathway figure: Transforming growth factorB (TGFB) signaling pathway with marked expression levels of deregulated genes
Paper: The Role of MicroRNAs in the Regulation of Gastric Cancer Stem Cells: A Meta-Analysis of the Current Status. Vitalba Ruggieri, et al. J Clin Med. 2019 May;8(5):639. PMC6572052, F3
Text mining of the figure suggests these Homo sapiens genes: NEO1, HJV, SMAD4, BAMBI, IFNG, TNF, CUL1, SKP1, SMURF2, LTBP1, FMOD, SP1, RHOA, FST, PITX2, NODAL, TGFBR1
Text mining of the figure suggests these Mus musculus genes: Neo1, Hjv, tp, Smad4, Bambi, Ifng, Smad7, Tnf, Cul1, Skp1, Smurf2, Smad2, Smad3, Fmod, Sp1, tu, Rhoa, Fst, Pitx2, Nodal, Smad6, Tgfbr1, tor

Caption: The transforming growth factor-β (TGF-β) signaling pathway with marked expression levels of deregulated genes. Arbitrary signal intensity acquired from microarray analysis is represented by colors (red, higher; blue, lower expression).
